Automatic matches of the figure's words to Homo sapiens gene names (unchecked): EGF, EGFR, CAT, PDK1, STAT3, JAK2, MTOR

Caption: Intracellular signal paths coupled to the opioid receptors and implicated in cardiac stress signalling and cardioprotection. Receptor agonism leads to activation of PI3K/Akt and RISK pathway components (including PKs A, B, C and G), MAPKs (ERK, p38), ROS generation, JAK-STAT signalling, phospho-regulation of effector molecules such as GSK3β and connexin-43, and activation of mitochondrial KATP and KCa channels. These paths may converge on inhibition of the mPTP to preserve mitochondrial integrity and function. Not shown opioid receptor-coupled signal paths also affect expression/translocation of pro- and anti-apoptotic proteins, including Bax and Bcl-2, and opioid receptors may additionally participate in activation of the cardioprotective survivor activating factor enhancement (SAFE) pathway (involving TNF-α-dependent activation of STAT3 signalling).
Paper: Opioid receptors and cardioprotection – ‘opioidergic conditioning’ of the heart. John P Headrick, et al. Br J Pharmacol. 2015 Apr;172(8):2026-2050. PMC4386979, F2
Pathway figure: Intracellular signal paths coupled to the opioid receptors and implicated in cardiac stress signalling and cardioprotection
